MNXR177276: RXN-8677.c

Reaction: (+)-pinoresinol (MNXM5999) + 2 H2O (WATER) = O2 (MNXM735438) + 2 (E)-coniferol (MNXM880)
Not balanced or not checked.
Compounds:
- (+)-pinoresinol (MNXM5999; chebi:40), C20H22O6, charge 0, SMILES COC1=C(O)C=CC([C@H]2OC[C@H]3[C@@H]2CO[C@@H]3C2=CC(OC)=C(O)C=C2)=C1
- H2O (WATER; mnx:WATER), H2O, charge 0, SMILES [H]O[H]
- O2 (MNXM735438; chebi:15379), O2, charge 0, SMILES O=O
- (E)-coniferol (MNXM880; chebi:17745), C10H12O3, charge 0, SMILES COC1=CC(/C=C/CO)=CC=C1O
EC numbers: 1.10.3.-

The same reaction in each source database:
- ModelSEED rxn25062 (RXN-8677.c): O2 + 2 H+ + 2 Coniferol = 2 H2O + (+)-Pinoresinol
